Caption: Hypothesized central carbon metabolism, electron transport chain, and selected transport capabilities in HMT. Dashed arrows indicate pathways with uncertain enzymology. Pathways: 1, branched-chain alpha-ketoacid dehydrogenase complex; 2, beta oxidation; 3, glycolysis; 4, nonoxidative pentose phosphate pathway; 5, ribose 1,5 bisphosphate isomerase; 6, ribulose bisphosphate carboxylase (RuBisCO); 7, tricarboxylic acid cycle. Annotations for all genes hypothesized to encode proteins in the numbered pathways and all depicted respiratory complexes are included in . Abbreviations: AAs, amino acids; ETF-QO, electron transfer flavoprotein-quinol oxidase; Ile, isoleucine; pcy, plastocyanin; PQQ-DH, pyrroloquinoline-quinone-dependent dehydrogenase; PRPP, phosphoribosyl pyrophosphate; Leu, leucine; Q, quinone pool; R15P, ribose 1,5-bisphosphate; Ru5P, ribose 5-phosphate; RuBP, ribulose 1,5-bisphosphate; SDH, succinate:fumarate dehydrogenase; TCA, tricarboxylic acid cycle; Val, valine. Figure design is modeled after figures from reference .
Paper: Heterotrophic Thaumarchaea with Small Genomes Are Widespread in the Dark Ocean. Frank O. Aylward, et al. mSystems. 2020 May-Jun;5(3):e00415-20. PMC7300363, FIG 4
Pathway figure: Hypothesized central carbon metabolism, electron transport chain, and selected transport capabilities in HMT
